TAF9B: pathway-derived functional interactions
Reactome functional interaction network. Organism: Homo sapiens.

TAF9B acts on [catalysis] TP53.
TAF9B is acted on by [catalysis, same complex, shared input] CCNH, CDK7, ERCC2, ERCC3, GTF2F1, GTF2F2, GTF2H1, GTF2H2, GTF2H3, GTF2H4, GTF2H5, MNAT1, POLR2A, POLR2B, POLR2C, POLR2D, POLR2E, POLR2F, POLR2G, POLR2H, POLR2I, POLR2J, POLR2K, POLR2L.
TAF9B is functionally linked, without direction, to [same complex, shared input] GTF2A1, GTF2A2, GTF2B, GTF2E1, GTF2E2.
TAF9B is functionally linked, without direction, to [same complex] ATXN7, KAT2A, TADA2B, TADA3, TAF1, TAF10, TAF11, TAF12, TAF13, TAF15, TAF1L, TAF2, TAF3, TAF4, TAF4B, TAF5, TAF6, TAF7, TAF9, TBP, TRRAP, USP22.